Caption: Relationship between the endometrial miRNA expression and implantation. (A) Pro-implantation miRNA. The expression of the miRNA has a positive association with the implantation outcome. (B) Anti-implantation miRNA. The expression of the miRNA has a negative association with the implantation outcome. (C) Endometrial miRNAs lead to implantation failure through their effect on target mRNA in the endometrial tissue of RIF patients. The red circle represents miRNA, the green and purple circles represent mRNA, the orange circle represents hormones, the yellow circle represents the drug, the blue circle represents the signaling pathway, and the navy blue circle represents infection. The miRNA-mRNA network is based on Section 4in this article.
Paper: Role of endometrial microRNAs in repeated implantation failure (mini-review). Sepide Goharitaban, et al. Front Cell Dev Biol. 2022;10:936173. PMC9437697, F2
Pathway figure: Endometrial microRNAs in repeated implantation failure (mini-review)
